RPL31: pathway-derived functional interactions
Reactome functional interaction network. Organism: Homo sapiens.

- RPL31 acts on [catalysis, same complex, shared input] EEF1A1.
- RPL31 acts on [catalysis] EIF2S1, EIF2S2, EIF2S3.
- RPL31 acts on and is acted on by [catalysis, same complex, shared input] FAU, RPL10, RPL10A, RPL11, RPL12, RPL13, RPL13A, RPL14, RPL15, RPL17, RPL18, RPL18A, RPL19, RPL21, RPL22, RPL23, RPL23A, RPL24, RPL26, RPL27, RPL27A, RPL28, RPL29, RPL3, RPL30, RPL32, RPL34, RPL35, RPL35A, RPL36, RPL36A, RPL37, RPL37A, RPL38, RPL39, RPL4, RPL41, RPL5, RPL6, RPL7, RPL7A, RPL8, RPL9, RPLP0, RPLP1, RPLP2, RPS10, RPS11, RPS12, RPS13, RPS14, RPS15, RPS15A, RPS16, RPS17, RPS18, RPS19, RPS2, RPS20, RPS21, RPS23, RPS24, RPS25, RPS26, RPS27, RPS27A, RPS28, RPS29, RPS3, RPS3A, RPS4X, RPS4Y1, RPS5, RPS6, RPS7, RPS8, RPS9, RPSA, UBA52.
- RPL31 is acted on by [activation] DNAJC3, GRSF1.
- RPL31 is acted on by [catalysis, same complex, shared input] SECISBP2.
- RPL31 is acted on by [catalysis] SEC11A, SEC11C, SPCS1, SPCS2, SPCS3.
- RPL31 is functionally linked, without direction, to [same complex, shared input] CASC3, DDOST, EEFSEC, EIF4A3, EIF4G1, EIF5B, ETF1, GSPT1, GSPT2, IMPACT, MAGOH, MAGOHB, NCBP1, NCBP2, PABPC1, PPP2CA, PPP2R1A, PPP2R2A, RBM8A, RNPS1, RPN1, RPN2, SEC61B, SEC61G, SMG1, SMG5, SMG6, SMG7, SMG8, SMG9, SRP14, SRP19, SRP54, SRP68, SRP72, SRP9, SRPRA, SRPRB, SSR1, SSR2, SSR3, SSR4, TRAM1, UPF1, UPF2, UPF3A, UPF3B.
- RPL31 is functionally linked, without direction, to [same complex] EIF2AK4, GCN1.
- RPL31 is functionally linked, without direction, to [shared input] DCP1A, EEF2, EIF1AX, PNRC2.